A compound

Properties
* Formula: C18H28O4
* Exact mass: 308.1988
* Mol weight: 308.41
* Sequence: 0 Bnk  1 Mae  2 Mae  3 Mxk  4 Mae  5 Mtn
* Type: PK
* Organism: Polyangium cellulosum (Sorangium cellulosum)
* Gene: 0-3 sorA [UP:Q9ADL6]; 4-5 sorB [UP:Q53840]

Name of this compound: Soraphen O
KEGG compound C15818

Cross-references
* PubChem: 47205143
* ChEBI: 80104
